Reaction: S-adenosyl-L-methionine:cephaeline 6'-O-methyltransferase
KEGG reaction R11686

[Equation]
Cephaeline + S-Adenosyl-L-methionine <=> Emetine + S-Adenosyl-L-homocysteine

[Compounds]
S-Adenosyl-L-methionine (C00019, C15H22N6O5S)
S-Adenosyl-L-homocysteine (C00021, C14H20N6O5S)
Cephaeline (C09390, C28H38N2O4)
Emetine (C09421, C29H40N2O4)

[Substrate-product pairs]
Cephaeline / Emetine (RC00392)

[Pathways]
Isoquinoline alkaloid biosynthesis (map00950)
Biosynthesis of secondary metabolites (map01110)

[Enzymes]
cephaeline 6'-O-methyltransferase (EC 2.1.1.396)
(EC 2.1.1.-)

[Orthologs]
7'-O-demethylcephaeline/cephaeline O-methyltransferase (OMT, K22091)
